Ortholog: [histone H3]-lysine36 N-dimethyltransferase NSD1
KEGG ortholog K15588
Symbol: NSD1
EC: 2.1.1.357

## Reactions catalysed
* Protein lysine + S-Adenosyl-L-methionine <=> Protein N6-methyl-L-lysine + S-Adenosyl-L-homocysteine (R03875)
* S-Adenosyl-L-methionine + Protein N6-methyl-L-lysine <=> S-Adenosyl-L-homocysteine + Protein N6,N6-dimethyl-L-lysine (R04866)
* S-Adenosyl-L-methionine + Protein N6,N6-dimethyl-L-lysine <=> S-Adenosyl-L-homocysteine + Protein N6,N6,N6-trimethyl-L-lysine (R04867)

## Pathways
* Lysine degradation (map00310)
* Metabolic pathways (map01100)

## Diseases
* Sotos syndrome (H00718)

## Functional classification
* KEGG Orthology (KO) > Brite Hierarchies > Protein families: genetic information processing > Chromosome and associated proteins
* Enzymes > 2. Transferases > 2.1  Transferring one-carbon groups > 2.1.1  Methyltransferases > 2.1.1.357  [histone H3]-lysine36 N-dimethyltransferase
* Chromosome and associated proteins > Eukaryotic type > Histone modification proteins > HMTs (histone methyltransferases) > HKMTs (histone lysine methyltransferases)

## Genes in model organisms
* Homo sapiens (human): NSD1
* Mus musculus (house mouse): Nsd1
* Rattus norvegicus (rat): Nsd1
* Danio rerio (zebrafish): nsd1a, nsd1b

## Cross-references
* GO: 0046975

## References
* Schneider R et al. Unsafe SETs: histone lysine methyltransferases and cancer. Trends Biochem Sci 27:396-402 (2002) doi:10.1016/S0968-0004(02)02141-2
* Qiao Q et al. The structure of NSD1 reveals an autoregulatory mechanism underlying histone H3K36 methylation. J Biol Chem 286:8361-8 (2011) doi:10.1074/jbc.M110.204115
